TNF receptor associated factors
Organism: Homo sapiens
Source: HGNC, mainclass

Members (7):
- TRAF1, TRAF2, TRAF3, TRAF4, TRAF5, TRAF6, TRAF7